RHEA:73747: (R)-noradrenaline(in) + 2 H(+)(out) = (R)-noradrenaline(out) + 2 H(+)(in)

Left side:
- (R)-noradrenaline [(R)-noradrenaline(1+)] (inside): CHEBI:72587; formula C8H12NO3, charge 1; SMILES [NH3+]C[C@H](O)c1ccc(O)c(O)c1
- 2 x H(+) [hydron] (outside): CHEBI:15378; formula H, charge 1; SMILES [H+]
Right side:
- (R)-noradrenaline [(R)-noradrenaline(1+)] (outside): CHEBI:72587; formula C8H12NO3, charge 1; SMILES [NH3+]C[C@H](O)c1ccc(O)c(O)c1
- 2 x H(+) [hydron] (inside): CHEBI:15378; formula H, charge 1; SMILES [H+]
Reaction SMILES (left to right): [NH3+]C[C@H](O)C1=CC(O)=C(O)C=C1.[H+].[H+]>>[NH3+]C[C@H](O)C1=CC(O)=C(O)C=C1.[H+].[H+]
Status: approved, transport across a membrane, chemically balanced.

Enzymes curated in Swiss-Prot (3 proteins, 3 organisms):
- Homo sapiens (Human): SLC18A1, Chromaffin granule amine transporter (P54219; physiological direction left-to-right; experimental; PMID:23337945)
- Mus musculus (Mouse): Slc18a1, Chromaffin granule amine transporter (Q8R090; physiological direction left-to-right; by similarity)
- Rattus norvegicus (Rat): Slc18a1, Chromaffin granule amine transporter (Q01818; physiological direction left-to-right; by similarity)

Literature: PMID:1438304, PMID:23337945
